Type: natural product

Targets:
mechanistic target of rapamycin kinase [MTOR] (inhibitor, inhibition; pKd 5.0; human; PMID 30380865)
phosphatidylinositol-4,5-bisphosphate 3-kinase catalytic subunit alpha [PIK3CA] (inhibitor, inhibition; pKd 8.3; human; PMID 30380865)
phosphatidylinositol-4,5-bisphosphate 3-kinase catalytic subunit alpha [PIK3CA] (inhibitor, inhibition; pKi 6.9; human; PMID 15658870)
phosphatidylinositol-4,5-bisphosphate 3-kinase catalytic subunit beta [PIK3CB] (inhibitor, inhibition; pKd 8.1; human; PMID 30380865)
phosphatidylinositol-4,5-bisphosphate 3-kinase catalytic subunit delta [PIK3CD] (inhibitor, inhibition; pKd 8.3; human; PMID 30380865)
phosphatidylinositol-4,5-bisphosphate 3-kinase catalytic subunit gamma [PIK3CG] (inhibitor, inhibition; pKd 7.8; human; PMID 30380865)
phosphatidylinositol 4-kinase alpha [PI4KA] (inhibitor, inhibition, family selective; pIC50 6.7-6.8; human; PMID 9020160, 10101268)
phosphatidylinositol 4-kinase beta [PI4KB] (inhibitor, inhibition, family selective; pIC50 6.7-6.8; human; PMID 9020160, 10101268)
protein kinase, DNA-activated, catalytic subunit [PRKDC] (inhibitor, inhibition; pKi 6.9; human; PMID 22835870)

Ligand: wortmannin